A lipid-related gene of Macaca mulatta (LIPID MAPS Proteome Database).

GO function: NADPH binding (IEA); mRNA 3'-UTR binding (IEA); zinc ion binding (IEA); NADPH:quinone reductase activity (IEA)
GO process: protein homotetramerization (IEA); xenobiotic catabolic process (IEA)
GO component: Golgi apparatus (IEA); cytosol (IEA); extracellular vesicular exosome (IEA)
Domains: Alcohol dehydrogenase GroES-like; Alcohol dehydrogenase superfamily, zinc-type; Alcohol dehydrogenase, C-terminal; GroES (chaperonin 10)-like; NAD(P)-binding domain; Quinone oxidoreductase/zeta-crystallin, conserved site

Name of this entry: CRYZ, crystallin, zeta (quinone reductase) (Macaca mulatta).